Reaction: UDP + Levofloxacin beta-D-glucuronide = UDP-alpha-D-glucuronate + levofloxacin
Not balanced or not checked.

The same reaction in each source database:
- SABIO-RK: UDPglucuronate + Levofloxacin = UDP + Levofloxacin beta-D-glucuronide

Names: glucuronosyltransferase
EC numbers: 2.4.1.17 (glucuronosyltransferase)
Source identifiers: SABIO-RK 11706
MetaNetX MNXR130720
